Organism: Amphichorda felina (Entomopathogenic fungus) (Beauveria felina)

Member: Cytochrome P450 monooxygenase ifeB, UniProt P9WEE8, EC 1.-.-.-
  africanol + reduced [NADPH--hemoprotein reductase] + O2 => 4-hydroxyafricanol + oxidized [NADPH--hemoprotein reductase] + H2O + H(+) [RHEA:85627] PMID:39915105
  4-hydroxyafricanol + reduced [NADPH--hemoprotein reductase] + O2 => 4-oxoafricanol + oxidized [NADPH--hemoprotein reductase] + 2 H2O + H(+) [RHEA:85631] PMID:39915105
  Cofactors: heme
  Location: Membrane; Single-pass membrane protein
  Evidence for the pathway: experimental (PMID:39915105)
Member: Cytochrome P450 monooxygenase ifeC, UniProt P9WEE9, EC 1.-.-.-
  2-dehydroxy-2-en-4-oxoafricanol + 3 reduced [NADPH--hemoprotein reductase] + 3 O2 => ophiocerate + 3 oxidized [NADPH--hemoprotein reductase] + 4 H2O + 4 H(+) [RHEA:85639] PMID:39915105
  Cofactors: heme
  Location: Membrane; Single-pass membrane protein
  Evidence for the pathway: experimental (PMID:39915105)

Pathway: Phytotoxin biosynthesis in Amphichorda felina (Entomopathogenic fungus) (Beauveria felina).
